Relations of Homo sapiens DARS1-AS1 in Comparative Toxicogenomics Database, through Pathway Commons
This database curates links between chemicals and genes. Its gene-to-gene pairs are inferred by rule, often only because both genes are linked to the same chemical, so the cited papers may not show a direct effect.

DARS1-AS1 has its state changed by AQP7 [PMID 11972053, 32406909]; AQP9 [PMID 11972053, 19341753, 32406909]; AS3MT [PMID 28537708, 32406909]; CTSL [PMID 23968587, 32406909]; GSTO1 [PMID 16930657, 32406909]; PNP [PMID 12928150, 19248796, 32406909]; SLCO1B1 [PMID 16479312, 32406909].
DARS1-AS1 is affected by acrylamide [PMID 32763439]; arsenite(3-) [PMID 32406909]; sodium arsenite [PMID 34032870].
DARS1-AS1 is in a complex with G3BP1.